Organism: Homo sapiens
Source: PhosphoSitePlus regulatory sites

Modified sites with a known effect (3):
- S2 phosphorylation: ______MsLKNEPRV | function: intracellular localization; enzymatic activity, induced | PMID 16978840
- T147 phosphorylation: PIPTRRHtFRRQNVR | domain PX | function: intracellular localization; enzymatic activity, induced | PMID 16978840
- S505 phosphorylation: GSVKRVTsGPSLGSL | function: enzymatic activity, induced | note: in response to glucose deprivation | PMID 20231899

Protein: PLD1 (phospholipase D1)
Protein type: EC 3.1.4.4; Lipid Metabolism - ether lipid; Lipid Metabolism - glycerophospholipid; Motility/polarity/chemotaxis; Phospholipase
UniProt: Q13393-2
